Curated chemical-gene interactions, Comparative Toxicogenomics Database
Organism: Homo sapiens

Interactions in context:
- CES1 protein results in increased hydrolysis of the compound (PMID 15100172)
- CES2 protein results in increased hydrolysis of the compound (PMID 15100172)
- CES3 protein results in increased hydrolysis of the compound (PMID 15100172)
- CYP3A4 protein results in increased chemical synthesis of the compound (PMID 15100172)

Compound: RPR 121056 (MeSH C100720)
